Simplified summary of the modulatory effects of NE and DA on prefrontal cortical inhibitory synapses
Norepinephrine versus Dopamine and their Interaction in Modulating Synaptic Function in the Prefrontal Cortex. Bo Xing, et al. Brain Res. ;1641(Pt B):217-233. PMC4879059, F2

Simplified summary of the modulatory effects of NE and DA on prefrontal cortical inhibitory synapses. At presynaptic sites, NE and DA can inhibit GABA release by activating α2 receptors and D2 receptors, respectively; whereas NE also enhance GABA release through activation of α1 or β adrenergic receptors. At postsynaptic sites, NE and DA increase GABAA receptor-mediated inhibitory current through β receptors and D1 receptors by activating camp-PKA signaling pathway. NE and DA also recruit α2 receptors and D2 receptors, respectively, leading to inhibition of cAMP-PKA signaling and thus decreased GABAA receptor-mediated inhibitory current. Activation of D2 receptors also triggers Akt-GSK3 signaling to decrease GABAA receptor-mediated inhibitory current.
